A compound

[Properties]
* Formula: C12H16N3O3PS
* Exact mass: 313.065
* Mol weight: 313.3125

[Classification]
* Pesticides > Pesticides > Insecticides > Organophosphorus insecticides

Name of this compound: Triazophos
KEGG compound C18657

[Cross-references]
* CAS: 24017-47-8
* PubChem: 124489331
* ChEBI: 38963
* PDB-CCD: WYW[PDBj]
